Compound: omega-(Methylsulfinyl)alkyl-glucosinolate
KEGG compound C21692

[Properties]
Formula: C10H19NO10S3(CH2)n

[Reactions]
omega-(Methylthio)alkyl-glucosinolate + NADPH + H+ + Oxygen <=> omega-(Methylsulfinyl)alkyl-glucosinolate + NADP+ + H2O (R11804, EC 1.14.13.237)

[Comment]
Generic compound in reaction hierarchy

[Cross-references]
PubChem: 350078269
